Macrophage Phagocytosis (part 2 of 2)
Rostock disease maps (immune cells, liver, lysosome). Organism: Homo sapiens.

77. c1q activates ? [Macrophage] (C3 produced by C1q-stimulated macrophages has a strong opsonizing capacity, and consequently enhances the uptake of SRBC present in the vicinity of the phagocytes.; PMID 10898508)
78. ? [Macrophage] may activate C3 [Macrophage] (C3 produced by C1q-stimulated macrophages has a strong opsonizing capacity, and consequently enhances the uptake of SRBC present in the vicinity of the phagocytes.; PMID 10898508)
79. C3 [Macrophage] => C3 (transport; C3 produced by C1q-stimulated macrophages has a strong opsonizing capacity, and consequently enhances the uptake of SRBC present in the vicinity of the phagocytes.; PMID 10898508)
80. C3 activates uptake of srbc (C3 produced by C1q-stimulated macrophages has a strong opsonizing capacity, and consequently enhances the uptake of SRBC present in the vicinity of the phagocytes.; PMID 10898508)
81. uptake of srbc may activate unknown signalling cascades [Macrophage] (C3 produced by C1q-stimulated macrophages has a strong opsonizing capacity, and consequently enhances the uptake of SRBC present in the vicinity of the phagocytes.; PMID 10898508)
82. lta activates MSR1 [Macrophage] (Macrophage class A scavenger receptors (SR-AI and SR-AII) contribute to host defense by binding polyanionic ligands such as lipopolysaccharide and lipoteichoic acid.; PMID 28691037, 10722588, 16926412)
83. MSR1 [Macrophage] may activate unknown signalling cascades [Macrophage] (PMID 28691037)
84. mannan activates MRC1 [Macrophage] (The macrophage mannose receptor is an integral membrane protein expressed on the surface of tissue macrophages. After ligation of mannose-rich glycoconjugates or pathogens, the receptor mediates endocytosis and phagocytosis of the bound ligands by macrophages.; PMID 28691037, 2258707)
85. MRC1 [Macrophage] may activate unknown signalling cascades [Macrophage] (PMID 28691037)
86. lps => CD14 [Macrophage] (stimulated by LBP; CD14 binds the endotoxon (lipopolysaccharide, LPS) of Gram-negative bacteria, lipoarabinomannan from Mycobacteria, and other substances from microbial pathogens including Gram-positive bacteria and yeast. A plasma protein, LPS-binding protein (LBP), plays an important role for LPS because it binds to the lipid A region of LPS and thereby serves as a carrier protein that enables binding of LPS to CD14.; PMID 28691037, 9400820)
87. lps activates MSR1 [Macrophage] (Macrophage class A scavenger receptors (SR-AI and SR-AII) contribute to host defense by binding polyanionic ligands such as lipopolysaccharide and lipoteichoic acid.; PMID 28691037, 10722588, 16926412)
88. CD14 [Macrophage] may activate unknown signalling cascades [Macrophage] (PMID 28691037)
89. polysaccharides of some yeast cells activates CLEC7A [Macrophage] (Dectin-1, a proinflammatory nonopsonic receptor for beta-glucans, mediates the internalization of beta-glucan-bearing ligands, including yeast particles.; PMID 28691037, 15304394)
90. CLEC7A [Macrophage] may activate unknown signalling cascades [Macrophage] (PMID 28691037)
91. FN1 activates α5β1 (ITGB1:ITGA5) [Macrophage] (α5β1 is the primary receptor for recognition and phagocytosis of fibronectin-opsonized particles.; PMID 28691037, 7525603)
92. α5β1 (ITGB1:ITGA5) [Macrophage] may activate unknown signalling cascades [Macrophage] (PMID 28691037)
93. iC3b activates cr4 (ITGB2:ITGAX) [Macrophage] (CR3 and CR4 exhibit a variable association with the cytoskeleton that regulates their mobility and function. A relatively mobile subset of CR3 and/or CR4 mediates C3-opsonized sheep erythrocytes (EC3bi) attachment, whereas a relatively immobile subset of CR3 and/or CR4 fails to mediate EC3bi attachment but functions to promote ingestion of EC3bi.; PMID 28691037, 1358992)
94. iC3b activates cr3 (ITGB2:ITGAM) [Macrophage] (CR3 and CR4 exhibit a variable association with the cytoskeleton that regulates their mobility and function. A relatively mobile subset of CR3 and/or CR4 mediates C3-opsonized sheep erythrocytes (EC3bi) attachment, whereas a relatively immobile subset of CR3 and/or CR4 fails to mediate EC3bi attachment but functions to promote ingestion of EC3bi.; PMID 28691037, 1358992)
95. cr4 (ITGB2:ITGAX) [Macrophage] may activate unknown signalling cascades [Macrophage] (PMID 28691037)
96. cr3 (ITGB2:ITGAM) [Macrophage] may activate CLIP1 [Macrophage] (CLIP-170 is recruited early during phagosome formation induced by CR3 clustering. After CR3 engagement, microtubules and CLIP-170 help localize mDia1 in phagocytic cups. CLIP-170 interacts directly with mDia1 and this interaction is regulated during CR3-mediated phagocytosis, highlighting a cross talk between the actin and the microtubule cytoskeleton downstream of the CR3 integrin receptors. CLIP-170, probably via microtubule binding, is important for the localization of the mDia1 actin nucleator without modifying its actin nucleation activity.; PMID 19114595)
97. cr3 (ITGB2:ITGAM) [Macrophage] may activate microtubule cytoskeleton organization [Macrophage] (After CR3 engagement, microtubules and CLIP-170 help localize mDia1 in phagocytic cups. CLIP-170 interacts directly with mDia1 and this interaction is regulated during CR3-mediated phagocytosis, highlighting a cross talk between the actin and the microtubule cytoskeleton downstream of the CR3 integrin receptors. CLIP-170, probably via microtubule binding, is important for the localization of the mDia1 actin nucleator without modifying its actin nucleation activity.; PMID 19114595)
98. cr3 (ITGB2:ITGAM) [Macrophage] activates RHOA [Macrophage] (The complement receptor 3 (CR3 integrin) binds the complement fragment iC3b and initiates a signaling cascade that activates Rho, either independently of tyrosine kinases or via Syk, which is recruited through an ITAM-bearing molecule (such as DAP12 or the Fc receptor γ chain). Syk may also activate the GEF Vav to further activate Rho.; PMID 28691037)
99. cr3 (ITGB2:ITGAM) [Macrophage] and itam-containing proteins (FCGR3A:FCGR1A:FCGR2A:TYROBP) [Macrophage] stimulates SYK [Macrophage] (Phosphorylated tyrosine binding by the SH2 domains of SYK plays a crucial role for integrin-mediated functions in neutrophils, macrophages and platelets. The ITAM-containing proteins linking β2 integrin signalling to SYK activation in neutrophils and macrophages have been identified as the DAP12 and the FcR γ-chain (FcRγ) transmembrane adaptor molecules. The complement receptor 3 (CR3 integrin) binds the complement fragment iC3b and initiates a signaling cascade that activates Rho, either independently of tyrosine kinases or via Syk, which is recruited through an ITAM-bearing molecule (such as DAP12 or the Fc receptor γ chain). Syk may also activate the GEF Vav to further activate Rho.; PMID 28691037, 20467426)
100. cr3 (ITGB2:ITGAM) [Macrophage] => activated cr3 (VCL:FERMT3:TLN1:CR3 (ITGB2:ITGAM)) [Macrophage] (possibly catalysed by APBB1IP [Macrophage]; The small GTPase Rap in its GTP form is then able to recruit RIAM and talin to the cytoplasmic tail of the β subunit of integrins. This triggers the unfolding of the integrin into a high affinity “active” state.; PMID 28691037)
101. cr3 (ITGB2:ITGAM) [Macrophage] + VCL [Macrophage] => activated cr3 (VCL:FERMT3:TLN1:CR3 (ITGB2:ITGAM)) [Macrophage] (association; possibly catalysed by RAP1A [Macrophage]; Integrin (CR3) is activated through inside-out signaling via the GTPase Rap. Activated integrin binds to adaptor molecules such as talin, vinculin, and kindlin-3 and connects to the actin cytoskeleton. Activated integrins also bind to the particle (via multiple possible ligands) and form a diffusion barrier that excludes larger molecules, such as the transmembrane phosphatase CD45. This allows other Fc receptors to be engaged and increase the signaling for phagocytosis.; PMID 28691037)
102. cr3 (ITGB2:ITGAM) [Macrophage] + FERMT3 [Macrophage] => activated cr3 (VCL:FERMT3:TLN1:CR3 (ITGB2:ITGAM)) [Macrophage] (association; possibly catalysed by RAP1A [Macrophage]; Integrin (CR3) is activated through inside-out signaling via the GTPase Rap. Activated integrin binds to adaptor molecules such as talin, vinculin, and kindlin-3 and connects to the actin cytoskeleton. Activated integrins also bind to the particle (via multiple possible ligands) and form a diffusion barrier that excludes larger molecules, such as the transmembrane phosphatase CD45. This allows other Fc receptors to be engaged and increase the signaling for phagocytosis.; PMID 28691037)
103. cr3 (ITGB2:ITGAM) [Macrophage] + TLN1 [Macrophage] => activated cr3 (VCL:FERMT3:TLN1:CR3 (ITGB2:ITGAM)) [Macrophage] (association; possibly catalysed by RAP1A [Macrophage]; Integrin (CR3) is activated through inside-out signaling via the GTPase Rap. Activated integrin binds to adaptor molecules such as talin, vinculin, and kindlin-3 and connects to the actin cytoskeleton. Activated integrins also bind to the particle (via multiple possible ligands) and form a diffusion barrier that excludes larger molecules, such as the transmembrane phosphatase CD45. This allows other Fc receptors to be engaged and increase the signaling for phagocytosis.; PMID 28691037)
104. CLIP1 [Macrophage] activates microtubule cytoskeleton organization [Macrophage] (Cytoplasmic linker protein 170 (CLIP-170/CLIP-1/Bik1p/Tip1) binds to polymerizing microtubules and promotes their rescue.; PMID 19114595)
105. CLIP1 [Macrophage] => DIAPH1 [Macrophage] (stimulated by microtubule cytoskeleton organization [Macrophage]; CLIP-170, probably via microtubule binding, is important for the localization of the mDia1 actin nucleator without modifying its actin nucleation activity. Functional CLIP-170 proteins are necessary for proper F-actin cup formation and mDia1 recruitment at sites of CR3-dependent phagocytosis.; PMID 19114595)
106. DIAPH1 [Macrophage] activates actin filament polymerization [Macrophage] (Rho can also induce accumulation of mDia1 (mammalian diaphanous-related formin 1), which promotes actin polymerization.; PMID 28691037)
107. RHOA [Macrophage] activates ROCK1 [Macrophage] (Rho leads to actin polymerization via two mechanisms. First, Rho can activate Rho kinase, which phosphorylates and activates myosin II. Inhibition of Rho kinase activity also prevents accumulation of Arp2/3 and actin assembly at the phagocytic cup. [...]; PMID 28691037)
108. RHOA [Macrophage] activates DIAPH1 [Macrophage] (Rho leads to actin polymerization via two mechanisms. [...] Second, Rho can induce accumulation of mDia1 (mammalian diaphanous-related formin 1) and polymerized actin in the phagocytic cup. Interfering with mDia activity inhibits CR3-mediated phagocytosis while having no effect on FcγR-mediated phagocytosis. Also, mDia1 binds directly to the microtubule-associated protein CLIP-170 which facilitates its accumulation at the phagocytic cup. This pathway also provides a link to the microtubule cytoskeleton required for CR-mediated phagocytosis. Thus, microtubules and actin seem to function cooperatively in CR-mediated phagocytosis.; PMID 28691037, 19114595)
109. MYH9 [Macrophage] => MYH9 {phosphorylated at rs1} [Macrophage] (catalysed by ROCK1 [Macrophage]; Rho can activate Rho kinase (ROCK), which phosphorylates and activates myosin II, inducing accumulation of Arp2/3 and actin assembly at the phagocytic cup.; PMID 28691037, 12194823)
110. MYH9 {phosphorylated at rs1} [Macrophage] activates actin filament polymerization [Macrophage] (Rho can activate Rho kinase (ROCK), which phosphorylates and activates myosin II, inducing accumulation of Arp2/3 and actin assembly at the phagocytic cup.; PMID 28691037)
111. SYK [Macrophage] activates vav (VAV1:VAV2:VAV3) {Family} [Macrophage] (The complement receptor 3 (CR3 integrin) binds the complement fragment iC3b and initiates a signaling cascade that activates Rho, either independently of tyrosine kinases or via Syk, which is recruited through an ITAM-bearing molecule (such as DAP12 or the Fc receptor γ chain). Syk may also activate the GEF Vav to further activate Rho.; PMID 28691037)
112. vav (VAV1:VAV2:VAV3) {Family} [Macrophage] activates RHOA [Macrophage] (In complement phagocytosis F-actin accumulation and particle ingestion depend on RhoA, but not on Rac or Cdc42, and binding of iC3b-opsonized erythrocytes increases levels of Rho-GTP but not of Rac-GTP.; PMID 28691037)
113. vav (VAV1:VAV2:VAV3) {Family} [Macrophage] activates rac (RAC1:RAC2) [Macrophage] (The GTPases Rac and Cdc42 are activated and recruited to the forming phagosome during Fcγ receptor-mediated phagocytosis. Rac1 is activated throughout the entire nascent phagosome, whereas Rac2 is activated later, mostly at the base of the phagocytic cup. Cdc42 and Rac participate in regulating the localized formation of actin fibers, necessary for pseudopod extension, by activating the nucleation-promoting factors WASp (Wiskott-Aldrich Syndrome protein) and Scar/WAVE, respectively. WASp and Scar, in turn, activate the Arp2/3 complex for actin polymerization.; PMID 28691037)
114. vav (VAV1:VAV2:VAV3) {Family} [Macrophage] may activate rho [Macrophage] (The guanine nucleotide exchange factor (GEF) Vav activates GTPases of the Rho and Rac family, which are involved in regulation of the actin nucleation complex Arp2/3, which induces the actin polymerization that drives pseudopod extension.; PMID 28691037)
115. rac (RAC1:RAC2) [Macrophage] activates scar/wave complex (WASF1:ABI2:NCKAP1:BRK1:CYFIP1/2 (CYFIP1:CYFIP2)) [Macrophage] (The GTPases Rac and Cdc42 are activated and recruited to the forming phagosome during Fcγ receptor-mediated phagocytosis. Rac1 is activated throughout the entire nascent phagosome, whereas Rac2 is activated later, mostly at the base of the phagocytic cup. Cdc42 and Rac participate in regulating the localized formation of actin fibers, necessary for pseudopod extension, by activating the nucleation-promoting factors WASp (Wiskott-Aldrich Syndrome protein) and Scar/WAVE, respectively. WASp and Scar, in turn, activate the Arp2/3 complex for actin polymerization.; PMID 28691037)
116. scar/wave complex (WASF1:ABI2:NCKAP1:BRK1:CYFIP1/2 (CYFIP1:CYFIP2)) [Macrophage] activates arp2/3 complex (ACTR2:ACTR3:ARPC1A:ARPC1B:ARPC2:ARPC3:ARPC4:ARPC5) [Macrophage] (The GTPases Rac and Cdc42 are activated and recruited to the forming phagosome during Fcγ receptor-mediated phagocytosis. Rac1 is activated throughout the entire nascent phagosome, whereas Rac2 is activated later, mostly at the base of the phagocytic cup. Cdc42 and Rac participate in regulating the localized formation of actin fibers, necessary for pseudopod extension, by activating the nucleation-promoting factors WASp (Wiskott-Aldrich Syndrome protein) and Scar/WAVE, respectively. WASp and Scar, in turn, activate the Arp2/3 complex for actin polymerization.; PMID 28691037)
117. rho [Macrophage] may activate arp2/3 complex (ACTR2:ACTR3:ARPC1A:ARPC1B:ARPC2:ARPC3:ARPC4:ARPC5) [Macrophage] (The guanine nucleotide exchange factor (GEF) Vav activates GTPases of the Rho and Rac family, which are involved in regulation of the actin nucleation complex Arp2/3, which induces the actin polymerization that drives pseudopod extension.; PMID 28691037)
118. activated cr3 (VCL:FERMT3:TLN1:CR3 (ITGB2:ITGAM)) [Macrophage] inhibits glycocalyx (PTPRC:PTPRJ:Mucins:CD44:Heavily glycosylated proteins:Hyaluronic acid) [Macrophage] (Activated integrins bind to the particle (via multiple possible ligands) and form a diffusion barrier that excludes larger molecules, such as the transmembrane phosphatase CD45. This allows other Fc receptors to be engaged and increase the signaling for phagocytosis.; PMID 28691037)
119. activated cr3 (VCL:FERMT3:TLN1:CR3 (ITGB2:ITGAM)) [Macrophage] inhibits PTPRC (Activated integrins bind to the particle (via multiple possible ligands) and form a diffusion barrier that excludes larger molecules, such as the transmembrane phosphatase CD45. This allows other Fc receptors to be engaged and increase the signaling for phagocytosis.; PMID 28691037)
120. glycocalyx (PTPRC:PTPRJ:Mucins:CD44:Heavily glycosylated proteins:Hyaluronic acid) [Macrophage] inhibits cr4 (ITGB2:ITGAX) [Macrophage] (The initial interactions of phagocytic receptors with the particle are not easy, since receptor ligands do not usually cover the particle uniformly and receptors are not freely accessible on the cell membrane. In fact, most phagocytic receptors are short molecules that extend only around 5 nm from the surface of the cell and are found among many much longer, usually rigid, transmembrane glycoproteins present throughout the membrane. These glycoproteins form a thick layer, known as glycocalyx, covering the cell membrane, that can effectively conceal short receptors. Mucins, high molecular weight, heavily glycosylated proteins, CD44 and hyaluronan, and transmembrane phosphatases such as CD45 and CD148 are components of the glycocalyx that can reduce ligand access to receptors on the phagocyte membrane. In addition, the lateral diffusion of receptors on the cell membrane can be effectively reduced by glycocalyx components that are tethered to cytoskeletal structures. These glycoproteins effectively act as the “pickets” of a cytoskeletal “fence” that impedes free diffusion of other membrane molecules. This is the case for phagocytic receptors, which move only in discrete areas on the cell membrane among these immobile picket fences.; PMID 28691037, 1974032)
121. glycocalyx (PTPRC:PTPRJ:Mucins:CD44:Heavily glycosylated proteins:Hyaluronic acid) [Macrophage] inhibits cr3 (ITGB2:ITGAM) [Macrophage] (The initial interactions of phagocytic receptors with the particle are not easy, since receptor ligands do not usually cover the particle uniformly and receptors are not freely accessible on the cell membrane. In fact, most phagocytic receptors are short molecules that extend only around 5 nm from the surface of the cell and are found among many much longer, usually rigid, transmembrane glycoproteins present throughout the membrane. These glycoproteins form a thick layer, known as glycocalyx, covering the cell membrane, that can effectively conceal short receptors. Mucins, high molecular weight, heavily glycosylated proteins, CD44 and hyaluronan, and transmembrane phosphatases such as CD45 and CD148 are components of the glycocalyx that can reduce ligand access to receptors on the phagocyte membrane. In addition, the lateral diffusion of receptors on the cell membrane can be effectively reduced by glycocalyx components that are tethered to cytoskeletal structures. These glycoproteins effectively act as the “pickets” of a cytoskeletal “fence” that impedes free diffusion of other membrane molecules. This is the case for phagocytic receptors, which move only in discrete areas on the cell membrane among these immobile picket fences.; PMID 28691037, 1974032)
122. glycocalyx (PTPRC:PTPRJ:Mucins:CD44:Heavily glycosylated proteins:Hyaluronic acid) [Macrophage] inhibits FCGR3A [Macrophage] (The initial interactions of phagocytic receptors with the particle are not easy, since receptor ligands do not usually cover the particle uniformly and receptors are not freely accessible on the cell membrane. In fact, most phagocytic receptors are short molecules that extend only around 5 nm from the surface of the cell and are found among many much longer, usually rigid, transmembrane glycoproteins present throughout the membrane. These glycoproteins form a thick layer, known as glycocalyx, covering the cell membrane, that can effectively conceal short receptors. Mucins, high molecular weight, heavily glycosylated proteins, CD44 and hyaluronan, and transmembrane phosphatases such as CD45 and CD148 are components of the glycocalyx that can reduce ligand access to receptors on the phagocyte membrane. In addition, the lateral diffusion of receptors on the cell membrane can be effectively reduced by glycocalyx components that are tethered to cytoskeletal structures. These glycoproteins effectively act as the “pickets” of a cytoskeletal “fence” that impedes free diffusion of other membrane molecules. This is the case for phagocytic receptors, which move only in discrete areas on the cell membrane among these immobile picket fences.; PMID 28691037, 1974032)
123. glycocalyx (PTPRC:PTPRJ:Mucins:CD44:Heavily glycosylated proteins:Hyaluronic acid) [Macrophage] inhibits FCGR2A [Macrophage] (The initial interactions of phagocytic receptors with the particle are not easy, since receptor ligands do not usually cover the particle uniformly and receptors are not freely accessible on the cell membrane. In fact, most phagocytic receptors are short molecules that extend only around 5 nm from the surface of the cell and are found among many much longer, usually rigid, transmembrane glycoproteins present throughout the membrane. These glycoproteins form a thick layer, known as glycocalyx, covering the cell membrane, that can effectively conceal short receptors. Mucins, high molecular weight, heavily glycosylated proteins, CD44 and hyaluronan, and transmembrane phosphatases such as CD45 and CD148 are components of the glycocalyx that can reduce ligand access to receptors on the phagocyte membrane. In addition, the lateral diffusion of receptors on the cell membrane can be effectively reduced by glycocalyx components that are tethered to cytoskeletal structures. These glycoproteins effectively act as the “pickets” of a cytoskeletal “fence” that impedes free diffusion of other membrane molecules. This is the case for phagocytic receptors, which move only in discrete areas on the cell membrane among these immobile picket fences.; PMID 28691037, 1974032)
124. glycocalyx (PTPRC:PTPRJ:Mucins:CD44:Heavily glycosylated proteins:Hyaluronic acid) [Macrophage] inhibits FCGR1A [Macrophage] (The initial interactions of phagocytic receptors with the particle are not easy, since receptor ligands do not usually cover the particle uniformly and receptors are not freely accessible on the cell membrane. In fact, most phagocytic receptors are short molecules that extend only around 5 nm from the surface of the cell and are found among many much longer, usually rigid, transmembrane glycoproteins present throughout the membrane. These glycoproteins form a thick layer, known as glycocalyx, covering the cell membrane, that can effectively conceal short receptors. Mucins, high molecular weight, heavily glycosylated proteins, CD44 and hyaluronan, and transmembrane phosphatases such as CD45 and CD148 are components of the glycocalyx that can reduce ligand access to receptors on the phagocyte membrane. In addition, the lateral diffusion of receptors on the cell membrane can be effectively reduced by glycocalyx components that are tethered to cytoskeletal structures. These glycoproteins effectively act as the “pickets” of a cytoskeletal “fence” that impedes free diffusion of other membrane molecules. This is the case for phagocytic receptors, which move only in discrete areas on the cell membrane among these immobile picket fences.; PMID 28691037, 1974032)
125. PTPRC may inhibit src-family kinases (LYN:LCK:HCK) {Family} [Macrophage] (The tyrosine phosphatase CD45 must be taken away from sites of FcγR engagement to allow full activation of Src tyrosine kinases, which phosphorylate ITAM sequences needed for activation of phagocytosis signaling.; PMID 28691037)
126. αvβ3 (ITGB3:ITGAV) [Macrophage] may activate unknown signalling cascades [Macrophage] (PMID 28691037)
127. αvβ3 (ITGB3:ITGAV) [Macrophage] may modulate α5β1 (ITGB1:ITGA5) [Macrophage] (Finally, what is the physiologic role for conversion of macrophage α5β1 from a high affinity phagocytic receptor to a low affinity adhesion receptor by αVβ3 ligation? Expression of α5β1 in monocytes has been shown to precede expression of αVβ3 during differentiation into macrophages. Perhaps expression of αVβ3 during differentiation permits receptor specialization: α5β1 assumes primarily an adhesive function in the tissue macrophage, while α5β1 becomes the primary receptor for recognition and phagocytosis of fibronectin-opsonized particles. A role for αVβ3 in the recognition of fibronectin-opsonized material, rather than adhesion, could explain the intralumenal localization of αVβ3 on endothelial cells.; PMID 7525603)
128. SYK activates PI3K [Macrophage] (The enzyme phosphatidylinositol 3-kinase (PI3K), which is recruited and activated by Syk, generates the lipid phosphatidylinositol-3,4,5-trisphosphate (PIP3) at the phagocytic cup. This lipid also regulates Rac activation and contractile proteins such as myosin.; PMID 28691037)
129. SYK may activate vav (VAV1:VAV2:VAV3) {Family} [Macrophage] (The guanine nucleotide exchange factor (GEF) Vav activates GTPases of the Rho and Rac family, which are involved in regulation of the actin nucleation complex Arp2/3, which induces the actin polymerization that drives pseudopod extension.; PMID 28691037)
130. GAB2 [Macrophage] => GAB2 {phosphorylated} (catalysed by SYK; Phosphorylation of LAT induces docking of additional adaptors: Grb2 binds to LAT, and in turn it recruits Gab2 (Grb2-associated binder 2). Gab2 is also phosphorylated by Syk. Other proteins are then also recruited to the complex. Among them is phospholipase C (PLC) γ1, which produces inositoltrisphosphate (IP3) and diacylglycerol (DAG).; PMID 28691037)
131. pip2 [Macrophage] => pip3 [Macrophage] (catalysed by PI3K [Macrophage]; The enzyme phosphatidylinositol 3-kinase (PI3K), which is recruited and activated by Syk, generates the lipid phosphatidylinositol-3,4,5-trisphosphate (PIP3) at the phagocytic cup. This lipid also regulates Rac activation and contractile proteins such as myosin.; PMID 28691037)
132. pip3 [Macrophage] may activate rac (RAC1:RAC2) [Macrophage] (The enzyme phosphatidylinositol 3-kinase (PI3K), which is recruited and activated by Syk, generates the lipid phosphatidylinositol-3,4,5-trisphosphate (PIP3) at the phagocytic cup. This lipid also regulates Rac activation and contractile proteins such as myosin.; PMID 28691037)
133. pip3 [Macrophage] activates myosin ii filament organization [Macrophage] (The enzyme phosphatidylinositol 3-kinase (PI3K), which is recruited and activated by Syk, generates the lipid phosphatidylinositol-3,4,5-trisphosphate (PIP3) at the phagocytic cup. This lipid also regulates Rac activation and contractile proteins such as myosin.; PMID 28691037)
134. LAT [Macrophage] => LAT {phosphorylated} (catalysed by SYK; After FcγR phosphorylation, Syk binds to the ITAM motifs and gets also activated. Syk has also been shown to be required for phagocytosis and it is responsible for activation of several additional signaling proteins that get recruited to the FcγR signaling complex. The transmembrane protein LAT (linker for activation of T cells) is phosphorylated by Syk. Phosphorylation of LAT induces docking of additional adaptors.; PMID 28691037)
135. pip2 [Macrophage] => ip3 [Macrophage] + dag [Macrophage] (dissociation; catalysed by PLCG1; Other proteins are then also recruited to the complex. Among them is phospholipase C (PLC) γ1, which produces inositoltrisphosphate (IP3) and diacylglycerol (DAG). These second messengers cause calcium release and activation of protein kinase C (PKC), respectively.; PMID 28691037)
136. dag [Macrophage] and ca2+ [Macrophage] stimulates RAPGEF2 [Macrophage] (The signal from FcγR can produce DAG and Ca2+, which together activate CalDAG-GEF1 (a GEF for Rap).; PMID 28691037)
137. dag [Macrophage] activates PRKCE [Macrophage] (DAG leads to activation of PKCε, which enhances phagocytosis.; PMID 28691037)
138. dag [Macrophage] activates PRKC [Macrophage] (Other proteins are then also recruited to the complex. Among them is phospholipase C (PLC) γ1, which produces inositoltrisphosphate (IP3) and diacylglycerol (DAG). These second messengers cause calcium release and activation of protein kinase C (PKC), respectively.; PMID 28691037)
139. RAPGEF2 [Macrophage] activates RAP1A [Macrophage] (CalDAG-GEF1 (a GEF for Rap), activates Rap. Activated Rap (Rap GTP) is responsible for integrin activation.; PMID 28691037)
140. RAP1A [Macrophage] activates APBB1IP [Macrophage] (The small GTPase Rap in its GTP form is then able to recruit RIAM and talin to the cytoplasmic tail of the β subunit of integrins. This triggers the unfolding of the integrin into a high affinity “active” state.; PMID 28691037)
141. PRKCE [Macrophage] may activate unknown signalling cascades [Macrophage] (DAG leads to activation of PKCε, which enhances phagocytosis.; PMID 28691037)
142. PRKC [Macrophage] activates erk1_2 (MAPK3:MAPK1) {Family} [Macrophage] (PKC leads to activation of extracellular signal-regulated kinases (ERK and p38).; PMID 28691037)
143. PRKC [Macrophage] activates p38 [Macrophage] (PKC leads to activation of extracellular signal-regulated kinases (ERK and p38).; PMID 28691037)
144. erk1_2 (MAPK3:MAPK1) {Family} [Macrophage] may activate unknown signalling cascades [Macrophage] (PMID 28691037)
145. p38 [Macrophage] may activate unknown signalling cascades [Macrophage] (PMID 28691037)
146. ITPR1 [Endoplasmic reticulum] => ITPR1 [Endoplasmic reticulum] (requires ip3 [Macrophage]; Other proteins are then also recruited to the complex. Among them is phospholipase C (PLC) γ1, which produces inositoltrisphosphate (IP3) and diacylglycerol (DAG). These second messengers cause calcium release and activation of protein kinase C (PKC), respectively.; PMID 28691037)
147. ca2+ [Endoplasmic reticulum] => ca2+ [Macrophage] (transport; catalysed by ITPR1 [Endoplasmic reticulum]; Other proteins are then also recruited to the complex. Among them is phospholipase C (PLC) γ1, which produces inositoltrisphosphate (IP3) and diacylglycerol (DAG). These second messengers cause calcium release and activation of protein kinase C (PKC), respectively.; PMID 28691037)
148. ca2+ [Macrophage] may activate unknown signalling cascades [Macrophage] (PMID 28691037)
149. h+ [Macrophage] => h+ [Phagolysosome] (transport; catalysed by v-atpase [Phagolysosome]; Acidification of the phagosome lumen results from the gradual accumulation of active V-ATPases on the phagosome membrane. This V-ATPase is a multimeric protein complex that translocates protons (H+) into the lumen of the phagosome using cytosolic ATP as an energy source. In order to keep an electrical balance across the phagosome membrane, negative anions (mainly Cl−) also move inside, while cations (such as K+ and Na+) move outside. Phagolysosomes are highly acidic (pH as low as 4.5) thanks to the large number of V-ATPase molecules on their membrane.; PMID 28691037)
150. h+ [Macrophage] => h+ [Late phagosome] (transport; catalysed by v-atpase [Late phagosome]; Acidification of the phagosome lumen results from the gradual accumulation of active V-ATPases on the phagosome membrane. This V-ATPase is a multimeric protein complex that translocates protons (H+) into the lumen of the phagosome using cytosolic ATP as an energy source. In order to keep an electrical balance across the phagosome membrane, negative anions (mainly Cl−) also move inside, while cations (such as K+ and Na+) move outside. At this stage, the lumen gets more acidic (pH 5.5–6.0), thanks to more V-ATPase molecules on the membrane.; PMID 28691037)
151. h+ [Macrophage] => h+ [Intermediate phagosome] (transport; catalysed by v-atpase [Intermediate phagosome]; Acidification of the phagosome lumen results from the gradual accumulation of active V-ATPases on the phagosome membrane. This V-ATPase is a multimeric protein complex that translocates protons (H+) into the lumen of the phagosome using cytosolic ATP as an energy source. In order to keep an electrical balance across the phagosome membrane, negative anions (mainly Cl−) also move inside, while cations (such as K+ and Na+) move outside.; PMID 28691037)
152. h+ [Phagolysosome] activates digestion of microbes/particles/... [Phagolysosome] (Phagolysosomes have many sophisticated mechanisms directed to eliminate and degrade microorganisms. They are highly acidic (pH as low as 4.5) thanks to the large number of V-ATPase molecules on their membrane. They also contain a number of hydrolytic enzymes, including various cathepsins, proteases, lysozymes, and lipases.; PMID 28691037)
153. digestion of microbes/particles/... [Phagolysosome] activates phagocytosis, engulfment [Macrophage] (PMID 32251387)
154. lysosome associated membrane proteins (lamp) (LAMP1:LAMP2:LAMP3:CD68:LAMP5) {Family} [Lysosome] => lysosome associated membrane proteins (lamp) (LAMP1:CD68:LAMP5:LAMP2:LAMP3) {Family} [Phagolysosome] (transport; catalysed by phagosome-lysosome fusion [Macrophage]; PMID 28691037)
155. lysosomal enzymes (Proteases {Family}:Lysozymes {Family}:Lipases {Family}:Cathepsins {Family}) {Family} [Lysosome] => lysosomal enzymes (Lipases {Family}:Proteases {Family}:Lysozymes {Family}:Cathepsins {Family}) {Family} [Phagolysosome] (transport; catalysed by phagosome-lysosome fusion [Macrophage]; Phagolysosomes are the ultimate microbicidal organelle. They contain a number of hydrolytic enzymes, including various cathepsins, proteases, lysozymes, and lipases.; PMID 28691037)
156. lysosomal enzymes (Lipases {Family}:Proteases {Family}:Lysozymes {Family}:Cathepsins {Family}) {Family} [Phagolysosome] activates digestion of microbes/particles/... [Phagolysosome] (Phagolysosomes have many sophisticated mechanisms directed to eliminate and degrade microorganisms. They are highly acidic (pH as low as 4.5) thanks to the large number of V-ATPase molecules on their membrane. They also contain a number of hydrolytic enzymes, including various cathepsins, proteases, lysozymes, and lipases.; PMID 28691037)
157. snare complex (STX7:VAMP7) [Macrophage] activates phagosome-lysosome fusion [Macrophage] (PMID 32251387)
158. snare complex (STX7:STX8:VAMP8:VTI1B) [Late phagosome] activates fusion with late endosomes [Macrophage] (Syntaxin 7, syntaxin 8, vti1b and endobrevin/VAMP-8 form a complex that functions in the fusion of late endosomes.; PMID 28691037, 11101518)

Genes: ITGB2, ITGAX, ITGB1, ITGA5, ITGB3, ITGAV, LYN, LCK, HCK, FCGR1A, SYK, FCGR2A, FCGR3A, LAT, GRB2, PLCG1, GAB2, ACTR2, ACTR3, ARPC1A, ARPC1B, ARPC2, ARPC3, ARPC4, ARPC5, RAC1, RAC2, WASF1, ABI2, NCKAP1, BRK1, CYFIP1, CYFIP2, PTPRC, PTPRJ, CD44, ITGAM, VCL, FERMT3, TLN1, TYROBP, STX7, STX8, VAMP8, VTI1B, LAMP1, CD68, LAMP5, LAMP2, LAMP3, VAV1, VAV2, VAV3, VPS11, VPS16, VPS18, VPS33A, VPS39, VPS41, VAMP7, MAPK3, MAPK1, CLEC7A, MRC1, CD14, LBP, MSR1, CD36, MARCO, FCAR, C3, FN1, CDC42, WAS, PRKCE, ITPR1, RAPGEF2, RAP1A, APBB1IP, CORO1A, CFL1, GSN, RHOA, ROCK1, DIAPH1, CLIP1, MYH9, RAB5A, EEA1, PIK3C3, STX12, RAB7A, RILP, MON1A, MON1B, PIK3R4, OSBPL1A

Small molecules and drugs: Hyaluronic acid, polysaccharides of some yeast cells, mannan, lta, pip2, ip3, dag, pip3, lps, h+, ca2+, pi3p, phosphatidylinositol

Outcomes and processes: phagocytosis, engulfment, fusion with late endosomes, microtubule-based movement, formation of intraluminal vesicles, degradation of membrane-associated molecules, endosomal vesicle fusion, phagosome maturation, phagosome-lysosome fusion, digestion of microbes/particles/..., unknown signalling cascades, recognition of a target particle, phagocytic cup, phagosome sealing, ameboidal-type cell migration, actin filament polymerization, actin filament debranching, myosin ii filament organization, microtubule cytoskeleton organization, uptake of srbc